ModelSEED biochemistry: reactions without an EC number (Primary Database) (part 45 of 108)

21104 reactions.

O2 + 2 H+ + 2 Reduced-ferredoxins + CPD-17296 <=> 2 H2O + 2 Oxidized-ferredoxins + CPD-17297
  unnamed reaction, rxn48198; MetaCyc RXN-16051
(4S)-2,3-dehydro-leucocyanidin <=> H2O + IdB 1027
  unnamed reaction, rxn48199; MetaCyc RXN-18353
O2 + Donor-H2 + CPD-19788 <=> H2O + Acceptor + ALPHA-ACIDS
  unnamed reaction, rxn48200; MetaCyc RXN-18453; not balanced as written (CPDFORMERROR)
phenoxy radical VI => H2O + phenoxy radical VII
  unnamed reaction, rxn48201; MetaCyc RXN-11084
H2O + CPD0-2352 <=> CPD0-2353 + tRNA-fragment
  unnamed reaction, rxn48202; MetaCyc 3.1.26.5-RXN; not balanced as written (CPDFORMERROR)
O2 + 2-Oxoglutarate + CPD-11512 <=> H2O + CO2 + Succinate + CPD-19723
  unnamed reaction, rxn48203; MetaCyc RXN-18348
3,5,7-Trioxododecanoyl-CoA => CoA + CO2 + 5-n-amylresorcinol
  unnamed reaction, rxn48204; MetaCyc RXN-13666; Rhea 20261, 20262, 20263, 20264
4,4-dihydroxyzeaxanthin => H2O + Adonixanthin
  unnamed reaction, rxn48206; MetaCyc RXN-18963
DMAPP + 1-4-Dihydroxy-2-naphthoate => PPi + Alizarin
  unnamed reaction, rxn48207; MetaCyc RXN-20060, RXN-9105; not balanced as written (MI:C:-2/H:-7|CI:1)
S-Adenosyl-L-methionine + 8-Hydroxykaempferol <=> S-Adenosyl-homocysteine + H+ + Sexangularetin
  unnamed reaction, rxn48209; MetaCyc RXN-15525
ATP + Jasmonic-Acids + L-Amino-Acids <=> PPi + AMP + H+ + Jasmonoyl-Amino-Acid-Conjugates
  unnamed reaction, rxn48210; MetaCyc RXN-18494
S-Adenosyl-L-methionine + 4-hydoxytryptamine 4-phosphate <=> S-Adenosyl-homocysteine + H+ + 4-hydroxy-N-methyltryptamine 4-phosphate
  unnamed reaction, rxn48211; MetaCyc RXN-19091; Rhea 55572, 55573, 55574, 55575
H2O + ginsenoside Rh2 => D-Glucose + Protopanaxadiol
  unnamed reaction, rxn48212; dG'0 -3.2 +/- 0.4 kcal/mol (eQuilibrator); MetaCyc RXN-14615
5-nitro benzisoxazole <=> H+ + 2-cyano-4-nitrophenol
  unnamed reaction, rxn48213; MetaCyc RXN0-7143
Acceptor + 2-keto-4-pentenoate <=> 2-oxopenta-3,4-dienoate + Donor-H2
  unnamed reaction, rxn48215; MetaCyc RXN-9169; not balanced as written (CPDFORMERROR)
S-Adenosyl-L-methionine + quercetagetin 7-O-glucoside <=> S-Adenosyl-homocysteine + H+ + 2-(3,4-dihydroxyphenyl)-3,5-dihydroxy-6-methoxy-4-oxo-4H-chromen-7-yl beta-D-glucopyranoside
  quercetagetin 7-glucoside 6-O-methyltransferase, rxn48216; MetaCyc RXN-13901
ATP + Fatty-Acid-FAKB <=> ADP + Acyl-PO4-FAKB
  unnamed reaction, rxn48217; MetaCyc RXN-19809; not balanced as written (CPDFORMERROR)
O2 + 2 H+ + 2 FERROCYTOCHROME-B5 + (11Z,14Z,17Z)-icosatrienoyl-lipid <=> 2 H2O + 2 FERRICYTOCHROME-B5 + CPD-17281
  unnamed reaction, rxn48218; MetaCyc RXN-16101
S-Adenosyl-L-methionine + Phthiotriols <=> S-Adenosyl-homocysteine + H+ + Phthiocerols
  unnamed reaction, rxn48220; MetaCyc RXN-17243
O2 + 2 H+ + Linoleoyl-groups + 2 Reduced-ferredoxins <=> 2 H2O + Alpha-linolenoyl-groups + 2 Oxidized-ferredoxins
  unnamed reaction, rxn48221; MetaCyc RXN-9667
2 NADH + 2 O2 + 4 H+ + chromopyrrolate => 3 H2O + 2 NAD + 2 CO2 + K-252c
  unnamed reaction, rxn48222; MetaCyc RXN-10924
L-Alanine => Pyruvate + L-Phenylalanine
  unnamed reaction, rxn48224; MetaCyc 2.6.1.58-RXN; not balanced as written (MI:C:-9/H:-7/O:-3|CI:1)
S-Adenosyl-L-methionine + Rhamnetin <=> S-Adenosyl-homocysteine + 3,7-Di-O-methylquercetin
  unnamed reaction, rxn48225; MetaCyc RXN-13932
S-Adenosyl-L-methionine + 3-hexaprenyl-4-amino-5-hydroxybenzoate <=> S-Adenosyl-homocysteine + H+ + 3-hexaprenyl-4-amino-5-methoxybenzoate
  unnamed reaction, rxn48226; MetaCyc RXN-14293
GM3 + UDP-GalNAc <=> UDP + H+ + CPD-1100
  unnamed reaction, rxn48227; MetaCyc 2.4.1.92-RXN
2-Oxoglutarate + UDP-4-amino-D-fucose <=> L-Glutamate + UDP-4-oxo-6-deoxy-D-glucose
  unnamed reaction, rxn48228; dG'0 -6.6 +/- 0.6 kcal/mol (eQuilibrator); MetaCyc RXN-18319
UDP-glucose + Esculetin => UDP + H+ + Cichoriin
  UDPG:o-dihydroxycoumarin 7-O-glucosyltransferase, rxn48229; dG'0 -18.3 +/- 0.5 kcal/mol (eQuilibrator); MetaCyc RXN-13466
H2O + Sinigrin <=> D-Glucose + H+ + 2-propenyl-thiohydroximate-O-sulfate
  unnamed reaction, rxn48230; MetaCyc RXN-11183; Rhea 69248, 69249, 69250, 69251
H+ + (3E)-2-oxohex-3-enedioate => CO2 + (2Z)-2-hydroxypenta-2,4-dienoate
  unnamed reaction, rxn48231; MetaCyc 4.1.1.77-RXN
Malonyl-acyl-carrierprotein- + a cis,cis-delta15,33-C52:2-[acp] <=> CO2 + ACP + a cis,cis-delta17,35-3-oxo-C54:2-[acp]
  cis,cis-delta17,35-3-oxo-C54:2-[acyl-carrier protein] synthase, rxn48232; MetaCyc RXN1G-94
H2O + Triacylglycerols <=> 1,2-Diacyl-sn-glycerol + Fatty-Acids
  unnamed reaction, rxn48233; MetaCyc LIPOPROTEIN-LIPASE-RXN, TRIACYLGLYCEROL-LIPASE-RXN
Acetyl-CoA + H+ + Acceptor + chloroethylmalonyl-CoA + L-3-cyclohex-2'-enylalanine <=> 2 CoA + CO2 + Salinosporamide_A + Donor-H2
  salinosporamide A synthase, rxn48236; MetaCyc RXN-11725; not balanced as written (CPDFORMERROR)
H2O + Protein-C <=> (nothing)
  unnamed reaction, rxn48237; MetaCyc RXN-10792; not balanced as written (CPDFORMERROR)
Feruloyl-CoA + isorhamnetin 3-O-glucoside <=> CoA + isorhamnetin 3-O-(6"-O-feruloyl)-glucoside
  unnamed reaction, rxn48238; dG'0 -1.3 +/- 0.6 kcal/mol (eQuilibrator); MetaCyc RXN-13980
NAD + L-Glucose <=> NADH + H+ + L-glucono-1,5-lactone
  L-glucose 1-dehydrogenase (NAD+), rxn48240; dG'0 -1.1 +/- 0.7 kcal/mol (openTECR); MetaCyc RXN-13771
O2 + Docosahexaenoic acid => (4Z,7E,10Z,13Z,15Z,17R,19Z)-17-hydroperoxydocosa 4,7,10,13,15,19-hexaenoate
  unnamed reaction, rxn48241; MetaCyc RXN66-498
O2 + 2 H+ + 30-hydroxycycloartenol + 2 FERROCYTOCHROME-B5 <=> 2 H2O + 4alpha-formyl,4beta,14alpha-dimethyl-9beta,19-cyclo-5alpha-cholest-24-en-3beta-ol + 2 FERRICYTOCHROME-B5
  unnamed reaction, rxn48242; MetaCyc RXN-11947
H+ + 1,2,3-propanetriol 1,2-dinitrate + NADH-P-OR-NOP <=> Nitrite + 1-mononitroglycerin + NAD-P-OR-NOP
  unnamed reaction, rxn48244; MetaCyc R204-RXN
O2 + CBNRA => H2O2 + Cannabidiolic acid
  unnamed reaction, rxn48246; MetaCyc RXN-7866
O2 + 8,8a-Deoxyoleandolide => H2O + Oleandolide
  unnamed reaction, rxn48247; MetaCyc RXN-12913
DHB-glycyl-DhbF + Threonyl-DhbF <=> H+ + ACP + DHB-glycyl-arginyl-DhbF
  unnamed reaction, rxn48248; MetaCyc RXN-19461; not balanced as written (MI:C:-3/H:-4/N:-1/O:-1/R:-1|CI:-2)
H2O + methylmercury-S-glutatione <=> L-Glutamate + S-(methylmercury)-L-cysteinylglycine
  unnamed reaction, rxn48249; MetaCyc RXN-19602
NADPH + H+ + (2E,9Z,12Z,15Z,18Z)-tetracosa-2,9,12,15,18-pentaenoyl-CoA => NADP + (9Z,12Z,15Z,18Z)-Tetracosatetraenoyl-CoA
  unnamed reaction, rxn48250; dG'0 -15.5 +/- 0.4 kcal/mol (eQuilibrator); MetaCyc RXN-17111; Rhea 39347, 39348, 39349, 39350
hn + a dimer of adjacent 2'-deoxycytidine and thymidine in DNA <=> adjacent 2'-deoxycytidine-thymidine in DNA
  unnamed reaction, rxn48252; MetaCyc RXN-19246
Glycine + CPD-21036 <=> CoA + H+ + N-(3-hydroxyhexadecanoyl)glycine
  unnamed reaction, rxn48253; dG'0 -4.5 +/- 0.7 kcal/mol (eQuilibrator); MetaCyc RXN-19519
Amide <=> H2O + Aliphatic-Nitriles
  unnamed reaction, rxn48255; MetaCyc NITRILE-HYDRATASE-RXN
H2O + Chlorophylls <=> Phytol + Chlorophyllides
  unnamed reaction, rxn48256; MetaCyc CHLOROPHYLLASE-RXN; not balanced as written (CPDFORMERROR)
2 H2O + ginsenoside Rb3 <=> D-Glucose + Xylose + ginsenoside F2
  unnamed reaction, rxn48257; MetaCyc RXN-14590
2 O2 + Pentahomomethionine + 2 Reduced flavin <=> 3 H2O + CO2 + 2 H+ + 2 Flavin + 8-Methylthiooctanaldoxime
  unnamed reaction, rxn48259; MetaCyc RXNQT-4312
(2Z,4Z)-2-chloro-5-hydroxyhexa-2,4-dienedioate <=> (3E)-2-chloro-5-oxohex-3-enedioate
  unnamed reaction, rxn48260; MetaCyc RXN-10245
NADP + D-Glucose <=> NADPH + H+ + 3-dehydro-alpha-D-glucose
  unnamed reaction, rxn48261; dG'0 2.4 +/- 0.5 kcal/mol (eQuilibrator); MetaCyc KETOGLUCOSE-REDUCTASE-RXN
ATP + L-Serine + mycosporine glycine => PPi + AMP + 2 H+ + shinorine
  unnamed reaction, rxn48262; MetaCyc RXN-17371
L-Malate + ETR-Quinones <=> Oxaloacetate + ETR-Quinols
  unnamed reaction, rxn48263; MetaCyc MALATE-DEHYDROGENASE-ACCEPTOR-RXN
Sucrose + UDP-D-galactopyranose <=> UDP + H+ + alpha-D-Gal-(1->3)-alpha-D-Gal-(1->2)-beta-D-Fru
  unnamed reaction, rxn48264; MetaCyc RXN-9934; Rhea 25670, 25671, 25672, 25673
ATP + CoA + pseudomonate C <=> PPi + AMP + pseudomonoyl-CoA C
  unnamed reaction, rxn48265; dG'0 -3.2 +/- 1.6 kcal/mol (dGPredictor); MetaCyc RXN-19842; Rhea 59152, 59153, 59154, 59155
H2O + 5 ATP + L-Arginine + L-Serine + 3 L-4-Hydroxyphenylglycine => 5 PPi + 5 AMP + 6 H+ + L-4-hydroxyphenylglycine-L-arginyl-D-4-hydroxyphenylglycine-L-seryl-L 4-hydroxyphenylglycine
  unnamed reaction, rxn48266; MetaCyc RXN-17831
ATP + CoA + marinolic acid C <=> PPi + AMP + marinoloyl-CoA C
  unnamed reaction, rxn48268; dG'0 -3.2 +/- 1.6 kcal/mol (dGPredictor); MetaCyc RXN-17562; Rhea 59148, 59149, 59150, 59151
(3R)-hydroxy-all-cis-9,12,15,18,21-tetracosapentaenoyl-CoA <=> H2O + (2E,9Z,12Z,15Z,18Z,21Z)-tetracosahexaenoyl-CoA
  unnamed reaction, rxn48270; dG'0 0.6 +/- 0.4 kcal/mol (eQuilibrator); MetaCyc RXN-16130; Rhea 39475, 39476, 39477, 39478
UDP-glucose + Ergosterol <=> UDP + H+ + O-glucosyl-ergosterol
  unnamed reaction, rxn48272; dG'0 -1.4 +/- 0.6 kcal/mol (eQuilibrator); MetaCyc RXN-16975; Rhea 61836, 61837, 61838, 61839
NAD + 2-ethyl-4-amidopyridine => H2O + ETH-NAD-imine adduct
  unnamed reaction, rxn48273; MetaCyc RXN-18714
H2O + AI-1-2 (Vibrio fischeri) <=> octanoate + L-Homoserine lactone
  Acyl-homoserine-lactone acylase, rxn48274; dG'0 -1.7 +/- 0.5 kcal/mol (eQuilibrator); MetaCyc RXN-10045
H+ + Nitrite + 2 Donor-H2 <=> H2O + Hydroxylamine + 2 Acceptor
  unnamed reaction, rxn48275; MetaCyc RXN-3462; not balanced as written (CPDFORMERROR)
O2 + Reduced flavin + fusicocca-2,10(14)-diene-8beta-ol <=> H2O + H+ + Flavin + fusicocca-2,10(14)-diene-8beta,16-diol
  fusicocca-2,10(14)-diene-8beta-ol 16-hydroxylase, rxn48277; MetaCyc RXN-15592
H2O + MONOMER-12960 <=> MONOMER-12965 + MONOMER-12966 + MONOMER-12967 + MONOMER-12968
  unnamed reaction, rxn48278; MetaCyc RXN-8706; not balanced as written (CPDFORMERROR)
2 NADPH + 3 H+ + (10E,12Z)-10,12-hexadecadienoate <=> H2O + 2 NADP + Bombykol
  (10E,12Z)-10,12-hexadecadienoate reductase, rxn48279; dG'0 1.7 +/- 0.6 kcal/mol (eQuilibrator); MetaCyc RXN-15114
ATP + L-Glutamate + H+ => PPi + (L-glutamyl)adenylate
  unnamed reaction, rxn48280; MetaCyc RXN-18804; Rhea 62456, 62457, 62458, 62459
2 S-Adenosyl-L-methionine + Menaquinones + Reduced-flavodoxins <=> S-Adenosyl-homocysteine + L-Methionine + 5'-Deoxyadenosine + Oxidized-flavodoxins + 8-Methylmenaquinones
  unnamed reaction, rxn48281; MetaCyc RXN-18515; not balanced as written (CI:-2)
2 D-Cysteine => 2 GSH + D-cystine
  unnamed reaction, rxn48284; MetaCyc RXN-14497; not balanced as written (MI:C:-20/H:-30/N:-6/O:-12/S:-2|CI:2)
ATP + L-Serine + ACP <=> PPi + AMP + Seryl-Seryl-Carrier-Proteins
  unnamed reaction, rxn48285; MetaCyc RXN-16906; not balanced as written (MI:C:3/H:4/N:1/O:1/R:1|CI:2)
UDP-glucose + quercetin-3-gentiobioside <=> UDP + H+ + quercetin-3-gentiotrioside
  quercetin-3-gentiobioside 1,6-glucosyltransferase, rxn48287; dG'0 -3.0 +/- 0.6 kcal/mol (eQuilibrator); MetaCyc RXN-13798
Acceptor + CPD-12087 <=> Donor-H2 + 2-Amino-3-sulfanylprop-2-enoate-HlmE
  unnamed reaction, rxn48288; MetaCyc RXN-16875; not balanced as written (CPDFORMERROR)
O2 + Reduced flavin + 13-Desoxypaxilline <=> 2 H2O + H+ + Flavin + Paspalicine
  unnamed reaction, rxn48289; MetaCyc RXN-15737
H+ + RH + cis-octadec-9-enoyl-coa <=> CoA + Oleoyl-groups
  unnamed reaction, rxn48292; MetaCyc RXN-9670; not balanced as written (CI:-1)
strcoa + 2-O-sulfo-alpha,alpha-trehalose <=> CoA + 2'-stearoyl-trehalose-2 sulfate
  unnamed reaction, rxn48293; dG'0 0.2 +/- 0.6 kcal/mol (eQuilibrator); MetaCyc RXN-17326; Rhea 58048, 58049, 58050, 58051
O2 + 19-Oxoandrostendione + Reduced flavin <=> H2O + Formate + 2 H+ + Estrone + Flavin
  unnamed reaction, rxn48294; MetaCyc RXN66-346
UDP-glucose + Quercetagetin <=> UDP + quercetagetin 7-O-glucoside
  unnamed reaction, rxn48295; MetaCyc RXN-13899
2 NADPH + 2 H+ + Palmitoyl-CoA <=> 2 NADP + CoA + Hexadecanol
  unnamed reaction, rxn48296; dG'0 -4.7 +/- 0.7 kcal/mol (eQuilibrator); MetaCyc RXN-17743; Rhea 36315, 36316, 36317, 36318
O2 + Reduced flavin + 4,4-dimethyl-14alpha-formyl-5alpha-cholesta-8-en-3beta-ol <=> H2O + Formate + 2 H+ + Flavin + 4,4-dimethyl-5-alpha-cholesta-8,14-dien-3-beta-ol
  4,4-dimethyl-14alpha-formyl-5alpha-cholesta-8-en-3beta-ol deformylase, rxn48297; MetaCyc RXN66-13
ATP + ACP + 17-(4-hydroxyphenyl)heptadecanoate <=> PPi + AMP + 17-4-hydroxyphenylheptadecanoyl-PpsAE
  unnamed reaction, rxn48298; MetaCyc RXN-18539; not balanced as written (MI:C:3/H:4/N:1/O:1/R:1|CI:2)
ATP + C15812 + Donor-H2 + tRNA-uridine34 <=> PPi + AMP + H+ + Acceptor + PROT-CYS + tRNA-2-thiouridine34
  unnamed reaction, rxn48300; MetaCyc RXN-16820; not balanced as written (CPDFORMERROR)
O2 + 2 H+ + 2 FERROCYTOCHROME-B5 + 22-dihydrochondrillasterol <=> 2 H2O + 2 FERRICYTOCHROME-B5 + 24S-ethylcholesta-5,7-dien-3beta-ol
  unnamed reaction, rxn48301; MetaCyc RXN-13892
NADPH + O2 + H+ + HBr + 2,4-Dibromophenol => 2 H2O + NADP + 2,4,6-Tribromophenol
  unnamed reaction, rxn48302; MetaCyc RXN-19104
3-benzyl-3,6 -bis(glutathione)- 6-(hydroxymethyl)-DKP => H+ + 2 5-Oxoproline + 3-benzyl-3,6 -bis(cysteinylglycine)- 6-(hydroxymethyl)-DKP
  3-benzyl-3,6 -bis(glutathione)- 6-(hydroxymethyl)-diketopiperazine gamma-glutamyltransferase, rxn48304; MetaCyc RXN-15681
CELLULOSE <=> Cellotetraose
  unnamed reaction, rxn48306; MetaCyc RXN-14887; not balanced as written (MI:H:2/O:2/R:-2)
DMAPP + 4-prenylphlormethylbutanophenone => PPi + 4,6--diprenylphlormethylbutanophenone
  unnamed reaction, rxn48307; MetaCyc RXN-18445; Rhea 51780, 51781, 51782, 51783
2 O2 + 4 H+ + beta-Carotene + 4 Reduced-ferredoxins <=> 2 H2O + Zeaxanthin + 4 Oxidized-ferredoxins
  unnamed reaction, rxn48309; MetaCyc RXN1F-152
L-Aspartate + 5-Guanidino-3-methyl-2-oxopentanoate <=> Oxaloacetate + 3-methylarginine
  unnamed reaction, rxn48311; dG'0 -1.2 +/- 0.5 kcal/mol (eQuilibrator); MetaCyc RXN-11457
H2O + Acceptor + 8-demethyl-8-formylriboflavin 5'-phosphate <=> H+ + Donor-H2 + 8-carboxy-8-demethylriboflavin 5'-phosphate
  unnamed reaction, rxn48312; MetaCyc RXN-18508; not balanced as written (CPDFORMERROR)
NADPH + O2 + 1,6,8-trihydroxy-1H,3H-cyclohepta[c]furan-5-one => 2 H2O + NADP + stipitalide
  unnamed reaction, rxn48313; MetaCyc RXN-16829
O2 + 2 H+ + Vitamin D3 + 2 Reduced-ferredoxins <=> H2O + Calcidiol + 2 Oxidized-ferredoxins
  unnamed reaction, rxn48314; MetaCyc RXN-18214
2 O2 + Homomethionine + 2 Reduced flavin <=> 3 H2O + CO2 + 2 H+ + 2 Flavin + 4-Methylthiobutanaldoxime
  unnamed reaction, rxn48315; MetaCyc RXN-2206
H+ + 2-hydroxy-3-carboxy-6-oxo-hepta-2,4-dienoate => CO2 + 2-hydroxy-6-oxohepta-2,4-dienoate
  unnamed reaction, rxn48316; MetaCyc RXN-18112
H2O + 4-deoxy-L-threo-hex-4-enopyranosiduronate-alpha-L-rhamnopyranose 3-sulfate <=> 5-Dehydro-4-deoxy-D-glucuronate + Rha3S
  unnamed reaction, rxn48317; dG'0 -2.7 +/- 0.5 kcal/mol (eQuilibrator); MetaCyc RXN-16487
ATP + L-Aspartate + H+ <=> PPi + L-aspartol adenylate
  unnamed reaction, rxn48320; MetaCyc RXN-14814
H2O + 4-Deoxy-beta-D-gluc-4-enuronosyl-(1,3)-N-acetyl-D-galactosamine => 5-Dehydro-4-deoxy-D-glucuronate + N-acetyl-D-galactosamine
  unnamed reaction, rxn48322; dG'0 -3.1 +/- 0.5 kcal/mol (eQuilibrator); MetaCyc RXN-12178
GSH + Tetrachlorohydroquinone <=> H+ + Cl- + 2,3,5-trichloro-6-(glutathion-S-yl)-hydroquinone
  unnamed reaction, rxn48324; MetaCyc RXN-18405
H2O + S-Adenosyl-L-methionine + (31R)-8-ethyl-71-12-methylbacteriochlorophyllide c <=> L-Methionine + H+ + 5'-Deoxyadenosine + (31R)-8-ethyl-71,71-dihydroxy-12-methylbacteriochlorophyllide c
  unnamed reaction, rxn48325; MetaCyc RXN-18418
O2 + 2 H+ + 2 Reduced-ferredoxins + 1-gamma-linolenoyl-2-acyl-glycerolipids <=> 2 H2O + 2 Oxidized-ferredoxins + 1-stearidonoyl-2-acyl-glycerolipids
  unnamed reaction, rxn48326; MetaCyc RXN-16993
Acyl-[acyl-carrier protein] + 2-Acyl-sn-glycerol-3-phosphates <=> ACP + L-PHOSPHATIDATE
  unnamed reaction, rxn48327; MetaCyc RXN-16075; not balanced as written (MI:C:9/H:17/N:2/O:7/P:1|CI:-2)
4-hydroxy-2,5-dimethyl-3(2H)-furanone + NAD-P-OR-NOP <=> H+ + NADH-P-OR-NOP + (2E)-ethylidene-4-hydroxy-5-methyl-3(2H)-furanone
  unnamed reaction, rxn48328; MetaCyc RXN-9563
2 H2O + H+ + 3-benzyl-3,6 -bis(cysteinylglycine)- 6-(hydroxymethyl)-DKP => 2 Glycine + 3-benzyl-3,6 -bis(cysteinyl)- 6-(hydroxymethyl)-DKP
  unnamed reaction, rxn48329; MetaCyc RXN-15682
NADPH + O2 + H+ + MupK-Product <=> H2O + NADP + MmpE-Product
  unnamed reaction, rxn48330; MetaCyc RXN-19858
O2 + 2 H+ + ACYL-COA + 2 FERROCYTOCHROME-B5 <=> 2 H2O + Delta-11-acyl-CoAs + 2 FERRICYTOCHROME-B5
  unnamed reaction, rxn48331; MetaCyc RXN-16428; not balanced as written (MI:C:11/H:22)
ATP + H2CO3 + cerotoyl-CoA <=> ADP + Phosphate + H+ + 2-carboxyl-cerotoyl-CoA
  unnamed reaction, rxn48332; dG'0 -2.5 +/- 0.4 kcal/mol (eQuilibrator); MetaCyc RXN1G-4355; Rhea 43668, 43669, 43670, 43671
ATP + L-Threonine + 2,3-dihydroxybenzoate-VibB + VibF <=> H2O + PPi + AMP + ACP + dihydroxyphenyl-5-methyloxazoline-VibF
  unnamed reaction, rxn48333; MetaCyc RXN-10989; not balanced as written (CI:-1)
2 O2 + 2 Reduced flavin + calonectrin <=> 2 H2O + 2 H+ + 2 Flavin + 7,8-dihydroxycalonectrin
  calonectin 7,8-hydroxylase, rxn48334; MetaCyc RXN-17043
O2 + 2 H+ + Cholestenone + 2 Reduced-ferredoxins <=> H2O + 2 Oxidized-ferredoxins + (25R)-26-hydroxycholest-4-en-3-one
  unnamed reaction, rxn48335; MetaCyc RXN-17646
H2O + 4-deoxy-beta-L-erythro-hex-4-enopyranuronosyl-(1,4)-D-N-sulfoglucosamine <=> 5-Dehydro-4-deoxy-D-glucuronate + N-sulfo-D-glucosamine
  unnamed reaction, rxn48337; dG'0 -2.7 +/- 0.5 kcal/mol (eQuilibrator); MetaCyc RXN-16509
dTDP-rhamnose + CPD-18679 <=> H+ + dTDP + CPD-18681
  unnamed reaction, rxn48338; MetaCyc RXN-17278
ACP + N-acetyldemethylphosphinothricin adenylate <=> AMP + H+
  unnamed reaction, rxn48340; MetaCyc RXN-17189; not balanced as written (MI:C:-17/H:-31/N:-3/O:-11/P:-2/R:-1/S:-1|CI:3)
Eugenol + beta-Primeverose => H2O + eugenol O-beta-D-xylopyranosyl-(1->6)-O-beta-D-glucopyranoside
  eugenyl beta-primeverosidase, rxn48341; dG'0 -13.9 +/- 0.4 kcal/mol (eQuilibrator); MetaCyc RXN-13695
4-Hydroxy-2-oxohexanoate + Acceptor <=> 2-oxo-4-hydroxyhexanoate + Donor-H2
  unnamed reaction, rxn48342; MetaCyc RXN-14412; not balanced as written (CPDFORMERROR)
NADPH + O2 + H+ + elymoclavine aldehyde => H2O + NADP + ergoline-8-carboxylic acid
  unnamed reaction, rxn48343; MetaCyc RXN-11394
H2O + MupW-Product + 9-Hydroxynonanoyl-ACP <=> H+ + 2 ACP + pseudomonate B
  unnamed reaction, rxn48344; MetaCyc RXN-19860; not balanced as written (MI:C:-6/H:-8/N:-2/O:-2/R:-2|CI:-4)
Protein-L-glutamine + Protein-L-lysine <=> NH3 + Protein-N6-5-glutamyl-lysine-crosslinks
  unnamed reaction, rxn48345; MetaCyc 2.3.2.13-RXN
S-Adenosyl-L-methionine + 2'-hydroxy 3,6,7,4'-tetramethylquercetagetin <=> S-Adenosyl-homocysteine + H+ + 2'-hydroxy 3,6,7,3',4'-pentamethylquercetagetin
  2'-hydroxy 3,6,7,4'-methylquercetagetin 3'-methyltransferase, rxn48346; MetaCyc RXN-13849
1,1-ethanediol => H2O + Acetaldehyde
  unnamed reaction, rxn48347; dG'0 -8.5 +/- 1.2 kcal/mol (Group contribution); MetaCyc RXN-19035
O2 + 4-nitrobenzyl alcohol => H2O2 + 4-nitrobenzaldehyde
  unnamed reaction, rxn48348; MetaCyc R362-RXN
H2O + 2 S-Adenosyl-L-methionine + Bacteriochlorophyllide-d <=> 2 L-Methionine + 2 H+ + 2 5'-Deoxyadenosine + Bacteriochlorophyllide-f
  unnamed reaction, rxn48350; MetaCyc RXN-18422
Adenosylcobinamide-GDP + Phenyl 5-phospho-alpha-D-ribofuranoside <=> H+ + GMP + phenyl cobamide 5'-phosphate
  unnamed reaction, rxn48351; MetaCyc RXN-19296
3 O2 + 5 H+ + 4alpha-methyl-cholesta-8-enol + 6 FERROCYTOCHROME-B5 <=> 4 H2O + 4alpha-carboxy-5alpha-cholesta-8-en-3beta-ol + 6 FERRICYTOCHROME-B5
  4alpha-methyl-cholesta-8-enol 4- monooxygenase, rxn48353; MetaCyc RXN-13710
UDP-glucose + 2-hydroxyeriodictyol => UDP + H+ + 1-(3,4-dihydroxyphenyl)-3-(3-C-glucosyl-2,4,6-trihydroxyphenyl)propane-1,3-dione
  unnamed reaction, rxn48354; MetaCyc RXN-18783
4-NO-2,6-dinitrotoluene + Donor-H2 <=> 4-Hydroxylamino-2,6-dinitrotoluene + Acceptor
  4-nitroso-2,6-dinitrotoluene nitrosoreductase, rxn48355; MetaCyc RXN-9747; not balanced as written (CPDFORMERROR)
NADH + H+ => NAD + Deoxycholoyl-CoA
  unnamed reaction, rxn48356; MetaCyc 3OHSTEROXRED-RXN; not balanced as written (MI:C:-45/H:-68/N:-7/O:-19/P:-3/S:-1|CI:4)
Ceramidetrihexoside + UDP-D-galactopyranose <=> UDP + H+ + Lc4Cer
  unnamed reaction, rxn48357; MetaCyc 2.4.1.86-RXN; Rhea 16045, 16046, 16047, 16048
(4Z,7S,8E,10Z,13Z,15E,17R,19Z)-7-hydroperoxy17-hydroxydocosa-4,8,10,13,15,19-hexaenoate => H2O + 7(8)-epoxy-17R-hydroxy-docosahexaenoate
  unnamed reaction, rxn48358; MetaCyc RXN66-500
ATP + L-Phenylalanine + ACP <=> PPi + AMP + (3R)-3-amino-4-phenylbutan-2-one-[NRPS-pcp]
  unnamed reaction, rxn48359; MetaCyc RXN-9676; not balanced as written (MI:C:3/H:4/N:1/O:1/R:1|CI:2)
S-Adenosyl-L-methionine + Tetracenomycin B3 <=> S-Adenosyl-homocysteine + Tetracenomycin B2
  ElmP, rxn48360; MetaCyc RXN-15408
Trithionate + Donor-H2 <=> H+ + Sulfite + H2S2O3 + Acceptor
  unnamed reaction, rxn48361; MetaCyc R186-RXN; not balanced as written (CPDFORMERROR)
5-(L-Alanin-3-yl)-2-hydroxy-cis,cis-muconate 6-semialdehyde + Acceptor <=> Stizolobinate + Donor-H2
  unnamed reaction, rxn48362; MetaCyc RXN-12857; not balanced as written (CPDFORMERROR)
NAD + 3alpha-hydroxysteroyl-CoA <=> NADH + H+ + 3-Oxosteroyl-CoA
  unnamed reaction, rxn48363; dG'0 2.2 +/- 0.4 kcal/mol (eQuilibrator); MetaCyc RXN-17408
H2O + Mentholactone => H+ + (3R,6S)-6-hydroxy-3,7-dimethyloctanoate
  unnamed reaction, rxn48365; MetaCyc RXN-14247; Rhea 32591, 32592, 32593, 32594
O2 + Zeaxanthin => (3R)-11-cis-3-hydroxyretinal + (3R)-all-trans-3-hydroxyretinal
  unnamed reaction, rxn48366; MetaCyc RXN-13355
H+ + RH + (11Z,14Z)-Icosadienoyl-CoA <=> CoA + a [glycerolipid]-(11Z,14Z)-icosa-11,14-dienoate
  unnamed reaction, rxn48367; MetaCyc RXN-16098; not balanced as written (CI:-1)
H2O + Glyoxal => H+ + Glycolate
  unnamed reaction, rxn48368; dG'0 -17.4 +/- 0.8 kcal/mol (Group contribution); MetaCyc RXN0-7173; Rhea 51672, 51673, 51674, 51675
O2 + 2 H+ + 4-Nitrotoluene + 2 Reduced-ferredoxins <=> H2O + 4-nitrobenzyl alcohol + 2 Oxidized-ferredoxins
  unnamed reaction, rxn48369; MetaCyc R361-RXN
3R-5Z-3-hydroxy-tetradec-5-enoyl-ACPs <=> H2O + Cis-D3-cis-D5-tetradeca-dienoyl-ACPs
  unnamed reaction, rxn48370; MetaCyc RXN-16617
O2 + 2 H+ + 1-16:0-2-18:2-digalactosyldiacylglycerol + 2 Reduced-ferredoxins <=> 2 H2O + 1-16:0-2-18:3-digalactosyldiacylglycerol + 2 Oxidized-ferredoxins
  unnamed reaction, rxn48371; MetaCyc RXN-8365
Acetyl-CoA + N-terminal-glycine <=> CoA + H+ + N-terminal-N-Ac-glycine
  unnamed reaction, rxn48372; MetaCyc RXN-17862
H2O + 4-hydroxyphenylnonadecanoyl-PKS15 <=> H+ + ACP + 19-(4-hydroxyphenyl)nonadecanoate
  unnamed reaction, rxn48373; MetaCyc RXN-17237; not balanced as written (MI:C:-3/H:-4/N:-1/O:-1/R:-1|CI:-2)
CoM + Methylated-MttC-Proteins <=> H+ + MttC-Proteins
  unnamed reaction, rxn48375; MetaCyc RXN-8103; not balanced as written (MI:-:1/C:-3/H:-7/O:-3/S:-2|CI:1)
ACP + (arachidoyl)adenylate <=> AMP + H+ + Arachidoyl-ACPs
  unnamed reaction, rxn48376; MetaCyc RXN-18546; not balanced as written (MI:C:3/H:4/N:1/O:1/R:1|CI:2)
2-oxo-3-(phosphooxy)propyl 8-methyl-3-oxononanoate => H2O + [4-(6-methylheptanoyl)-5-oxo-2H-furan-3-yl]methyl phosphate
  unnamed reaction, rxn48377; MetaCyc RXN-18613
NADP + Isochenodeoxycholate <=> NADPH + H+ + 7alpha-hydroxy-3-oxo-5beta-cholanate
  unnamed reaction, rxn48378; dG'0 2.2 +/- 0.4 kcal/mol (eQuilibrator); MetaCyc RXN-17415; Rhea 47536, 47537, 47538, 47539
8,8-dihydroxy-trans-neoxanthin => H2O + 8-oxo-trans-neoxanthin
  unnamed reaction, rxn48379; MetaCyc RXN-19206
O2 + 2 H+ + 2 FERROCYTOCHROME-B5 + Delta7-Steroids <=> 2 H2O + 2 FERRICYTOCHROME-B5
  unnamed reaction, rxn48381; MetaCyc RXN-16378; not balanced as written (MI:C:-19/H:-27/O:-1/R:-1)
C86-cis-keto-mycolate-pks13 + D-mannopyranosyl-1-phosphoheptaprenol <=> H+ + RH + 6-O-cis-keto-mycolyl-beta-D-mannopyranosyl-1-phosphoheptaprenol
  C86-cis-keto-mycolate O-mycolyltransferase, rxn48382; MetaCyc RXN1G-291; not balanced as written (CI:1)
ATP + Citrate + N3-decanoyl-N3-hydroxy-1,3-diaminopropane <=> PPi + AMP + H+ + N1-citryl-N3-decanoyl-N3-hydroxy-1,3-diaminopropane
  unnamed reaction, rxn48383; dG'0 -7.5 +/- 0.7 kcal/mol (eQuilibrator); MetaCyc RXN-19507
H2O + 1,2-epoxy-2-methylpropane <=> 2-methyl-1,2-propanediol
  unnamed reaction, rxn48384; MetaCyc RXN-17589
O2 + 2 H+ + 1-(9Z,12Z-octadecadienoyl)-2-hexadecanoyl-3-O-beta-D-galactosyl-sn-glycerol + 2 Reduced-ferredoxins <=> 2 H2O + 1-(9Z,12Z,15Z-octadecatrienoyl)-2-hexadecanoyl-3-O-beta-D-galactosyl-sn-glycerol + 2 Oxidized-ferredoxins
  unnamed reaction, rxn48385; MetaCyc RXN-8295
O2 + malic acid, 2-thio- => H+ + sulfinosuccinate
  unnamed reaction, rxn48387; MetaCyc RXN-16014
H2O + dCDP + Oxidized-NrdH-Proteins <=> CDP + Reduced-NrdH-Proteins
  unnamed reaction, rxn48388; MetaCyc RIBONUCLEOSIDE-DIP-REDUCTII-RXN
Androstanedione + Acceptor <=> Androstenedione + Donor-H2
  17beta-hydroxysteroid:NADP+ 17-oxidoreductase, rxn48390; MetaCyc RXN-12124; not balanced as written (CPDFORMERROR)
8 NADPH + L-Glutamate + 10 H+ + Carbamoylphosphate + Glycocyamine + 2 Malonyl-acyl-carrierprotein- + Aminomalonyl-PCP <=> 5 H2O + 8 NADP + Phosphate + CO2 + 2-Oxoglutarate + 3 ACP + (2S,3S,7R)-2,3-diamino-8-(1-carbamoyl-2-iminoimidazolidin-4-yl)-7-hydroxyoctanoate
  unnamed reaction, rxn48391; MetaCyc RXN-16911; not balanced as written (MI:C:-3/H:-6/N:-1/O:-1/R:-1|CI:-4)
Malonyl-CoA + Ononin <=> CoA + formononetin-7-O-glucoside-6''-malonate
  unnamed reaction, rxn48392; dG'0 0.7 +/- 0.6 kcal/mol (eQuilibrator); MetaCyc RXN-4762
Acetyl-CoA + deacetylvindorosine <=> CoA + vindorosine
  unnamed reaction, rxn48393; MetaCyc RXN-18624
S-Adenosyl-L-methionine + 1-hydroxyglucobrassicin <=> S-Adenosyl-homocysteine + H+ + Neoglucobrassicin
  unnamed reaction, rxn48396; MetaCyc RXN-2161
UDP-glucose + Cholesterol <=> UDP + H+ + (3beta)-cholest-5-en-3-yl-alpha-D-glucopyranoside
  unnamed reaction, rxn48397; dG'0 -1.4 +/- 0.6 kcal/mol (eQuilibrator); MetaCyc RXN-18283
NAD + (3R)-hydroxy, 4-trans-undecenoyl-CoA <=> NADH + H+ + 4-trans-3-oxo-undecenoyl-CoA
  unnamed reaction, rxn48398; dG'0 6.4 +/- 0.3 kcal/mol (eQuilibrator); MetaCyc RXN-14792
H+ + Farnesyldiphosphate + 12-ethyl-8-isobutylbacteriochlorophyllide e <=> PPi + 12-ethyl-8-isobutylbacteriochlorophyll e
  unnamed reaction, rxn48399; MetaCyc RXN-17468
UDP-glucose + omega-saturated C55 dolichol phosphate <=> UDP + beta-D-glucosyl-(C55 omega-saturated dolichyl phosphate)
  unnamed reaction, rxn48400; MetaCyc RXN-16600
O2 + 2 H+ + 1-18:2-2-18:1-phosphatidylcholine + 2 FERROCYTOCHROME-B5 <=> 2 H2O + 1,2-(9Z,12Z-octadecadienoyl)-sn-glycero-3-phosphocholine + 2 FERRICYTOCHROME-B5
  unnamed reaction, rxn48402; MetaCyc RXN-8328
(-)-Sympatol <=> H2O + 4-[(E)-2-(methylamino)ethenyl]phenol
  unnamed reaction, rxn48403; dG'0 0.6 +/- 0.4 kcal/mol (eQuilibrator); MetaCyc RXN-15192
O2 + chi,chi-caroten-18-oate + Donor-H2 <=> H2O + Acceptor + 18'-hydroxy-chi,chi-caroten-18-oate
  unnamed reaction, rxn48404; MetaCyc RXN-10652; not balanced as written (CPDFORMERROR)
O2 + 2 H+ + beta-Cryptoxanthin + 2 Reduced-ferredoxins <=> H2O + Zeaxanthin + 2 Oxidized-ferredoxins
  CrtZ, rxn48405; MetaCyc RXN-8026
GTP + Protein-Histidines <=> PPi + H+ + RNA-3-prime-P-cyclase-L-lysine-guanylate
  unnamed reaction, rxn48406; MetaCyc RXN-17932
2 prop-2-enethial => 3-vinyl-[4H]-1,2-dithin
  unnamed reaction, rxn48408; MetaCyc RXN-8902
UDP-glucose + 1-o-[(5 <=> UDP + H+ + 13-[(2-O-.beta.-D-Glucopyranosyl-.alpha.-D-glucopyranosyl)oxy]kaur-16-en-18-oic acid .beta.-D-glucopyranosyl ester
  rubusoside 2'-O-UDP glucosyltransferase, rxn48409; MetaCyc RXN-13515
all-E-geranylfarnesol => scalar-17(25)-en-19-ol
  unnamed reaction, rxn48411; MetaCyc RXN-15757; Rhea 66384, 66385, 66386, 66387
NADP + beta-anaerubin <=> NADPH + H+ + (4Z,10Z,14E)-8,12-bis(2-carboxyethyl)-3,7,13,18-tetramethyl-1,2,17-trivinyl-23,24-dihydrobilin
  unnamed reaction, rxn48412; MetaCyc RXN-18464
UDP-glucose + Daphnetin => UDP + H+ + 3-O-beta-D-glucosyl-daphnetin
  unnamed reaction, rxn48413; dG'0 -18.4 +/- 0.5 kcal/mol (eQuilibrator); MetaCyc RXN-13452
4 UDP-D-galactopyranose + 24-26-N-linked-Glycan <=> 4 UDP + 4 H+ + Galactosylated-N-Glycan
  unnamed reaction, rxn48414; MetaCyc RXN-19001
dTDP-6-deoxy-D-allose + Mycinamicin VII <=> H+ + dTDP + Mycinamicin VI
  unnamed reaction, rxn48415; dG'0 -5.5 +/- 0.7 kcal/mol (eQuilibrator); MetaCyc RXN-15052
Pelargonidin 3-glucoside + 1-O-Vanilloyl-beta-D-glucose => H+ + Vanillate + pelargonidin-3,5-diglucoside
  pelargonidin 3-O-glucoside 5-O-glucosyltransferase (vanilloyl-glucose), rxn48416; dG'0 -21.0 +/- 0.6 kcal/mol (eQuilibrator); MetaCyc RXN-14439
Acceptor + cytosyl-beta-D-glucuronate <=> Donor-H2 + cytosyl-4'-dehydro-beta-D-glucuronate
  unnamed reaction, rxn48417; MetaCyc RXN-15928; not balanced as written (CPDFORMERROR)
O2 + Isobutyronitrile + Reduced flavin <=> H2O + H+ + Acetone cyanhydrin + Flavin
  unnamed reaction, rxn48420; MetaCyc RXN-5082
L-galactono-1,5-lactone <=> L-Galactono-1,4-lactone
  unnamed reaction, rxn48421; dG'0 1.6 +/- 0.2 kcal/mol (eQuilibrator); MetaCyc RXN-15925
O2 + Zeaxanthin + Donor-H2 <=> H2O + Acceptor + 4-hydroxyzeaxanthin
  unnamed reaction, rxn48422; MetaCyc RXN-18960; not balanced as written (CPDFORMERROR)
H2O + Angiotensin I => H+ + Angiotonin + His-Leu
  unnamed reaction, rxn48423; MetaCyc RXN-19946; Rhea 63560, 63561, 63562, 63563
NADPH + O2 + H+ + Long-Chain-Acyl-CoAs <=> H2O + NADP + Omega-hydroxy-fatty-acyl-coa
  unnamed reaction, rxn48424; MetaCyc RXN-16123; not balanced as written (MI:C:-12/H:-23)
H2O + 3-Phosphomonucleotides <=> Phosphate + Ribonucleosides
  unnamed reaction, rxn48425; MetaCyc 3-NUCLEOTID-RXN
O2 + Gibberellin A12 aldehyde + Reduced flavin <=> H2O + 2 H+ + Gibberellin A12 + Flavin
  GA12-aldehyde monooxygenase, rxn48426; MetaCyc RXN1F-161
16 NADPH + 24 H+ + 8 D-methylmalonyl-CoA + Palmitoyl-ACP <=> 8 H2O + 16 NADP + 8 CoA + 8 CO2 + C40-phthioceranyl-PKS2
  unnamed reaction, rxn48427; MetaCyc RXN-17321; not balanced as written (MI:C:3/H:5/N:1/O:1/R:1|CI:2)
H2O + C37-phenolcarboxyphthiodiolenone-PpsAE <=> H+ + ACP + (4E,9R,11R)-9,11-dihydroxy-29-(4-hydroxyphenyl)-2,4-dimethyl-3-oxononacos-4-enoate
  unnamed reaction, rxn48428; MetaCyc RXN-17263; not balanced as written (MI:C:-3/H:-4/N:-1/O:-1/R:-1|CI:-2)
H2O + 23S-rRNAs <=> 2 rRNA-fragments
  unnamed reaction, rxn48430; MetaCyc RXN0-6526; not balanced as written (CPDFORMERROR)
4',4'-dihydroxy-4,4'-diapolycopen-4-al <=> H2O + 4,4'-Diapolycopenedial
  unnamed reaction, rxn48431; MetaCyc RXN-18992
3 O2 + Lanosterol + 3 Reduced flavin <=> 4 H2O + Formate + 4 H+ + 4,4-Dimethyl-5alpha-cholesta-8,14,24-trien-3beta-ol + 3 Flavin
  unnamed reaction, rxn48432; MetaCyc RXN3O-130
H2O + 3-chloro-6-hydroxypyridine-2,5-dione <=> H+ + Cl- + 3,6-dihydroxypyridine-2,5-dione
  unnamed reaction, rxn48434; MetaCyc RXN-15575
beta-Glucogallin + 1-O,6-O-Digalloyl-beta-D-glucose <=> D-Glucose + 1-O,2-O,6-O-Trigalloyl-beta-D-glucose
  unnamed reaction, rxn48435; dG'0 -0.2 +/- 0.3 kcal/mol (eQuilibrator); MetaCyc RXN-8716
H2O + biocytin <=> L-Lysine + BIOT
  unnamed reaction, rxn48436; dG'0 0.5 +/- 0.6 kcal/mol (eQuilibrator); MetaCyc RXN-16474
GalNAc-(Rib-ol)-P-Glc-AATGal-PP-undecaprenol + UDP-GalNAc <=> UDP + H+ + GalNAc-GalNAc-(Rib-ol)-P-Glc-AATGal-PP-undecaprenol
  unnamed reaction, rxn48437; dG'0 -2.1 +/- 0.5 kcal/mol (eQuilibrator); MetaCyc RXN-18045
UDP-2-acetamido-2,6-dideoxy-alpha-D-xylo-4-hexulose <=> UDP-2-acetamido-2,6-dideoxy-beta-L-arabino-hexos-4-ulose
  unnamed reaction, rxn48438; dG'0 0.0 +/- 0.0 kcal/mol (eQuilibrator); MetaCyc RXN-14758; Rhea 30827, 30828, 30829, 30830
N5-hydroxy-L-ornithine + FORMYL-THF-GLU-N <=> N5-formyl-N5-hydroxy-L-ornithine + THF-GLU-N
  unnamed reaction, rxn48439; MetaCyc RXN-11127
UDP-glucose + 3,6,7,4'-tetramethylquercetagetin => UDP + H+ + 3,6,7,4'-tetramethylquercetagetin 3'-O-beta-D-glucoside
  unnamed reaction, rxn48440; dG'0 -18.4 +/- 0.5 kcal/mol (eQuilibrator); MetaCyc RXN-13875
H2O <=> Malto-Oligosaccharides
  unnamed reaction, rxn48441; MetaCyc RXN-14380; not balanced as written (CPDFORMERROR)
H2O + PLASMENYLCHOLINE <=> H+ + Phosphocholine + 1-ALKENYL-2-ACYLGLYCEROL
  unnamed reaction, rxn48442; MetaCyc RXN-17750
Quinol => GSH + 2-(glutathion-S-yl)-hydroquinone
  unnamed reaction, rxn48444; MetaCyc RXN-18402; not balanced as written (MI:C:-20/H:-30/N:-6/O:-12/S:-2|CI:2)
O2 + Melatonin + Reduced flavin <=> H2O + Formaldehyde + H+ + N-Acetylserotonin + Flavin
  unnamed reaction, rxn48445; MetaCyc RXN-11057
O2 + Abscisic alcohol + Reduced flavin <=> 2 H2O + H+ + Abscisic aldehyde + Flavin
  unnamed reaction, rxn48446; MetaCyc RXN-19717
O2 + 2-Oxoglutarate + andilesin C => H2O + CO2 + Succinate + anditomin
  unnamed reaction, rxn48447; MetaCyc RXN-16093
H2O + 5-O-(Indol-3-ylacetyl-myo-inositol) D-galactoside <=> Galactose + Indole-3-acetyl-myo-inositol
  unnamed reaction, rxn48448; dG'0 -1.6 +/- 0.6 kcal/mol (eQuilibrator); MetaCyc RXN-3167
S-Adenosyl-L-methionine + O-methyl-4-O-[2-O-methyl-alpha-L-fucopyranosyl-(1->3)-alpha-L-rhamnopyranosyl-(1->3)-2-O-methyl-alpha-L-rhamnopyranosyl]-hydroxybenzoate <=> S-Adenosyl-homocysteine + H+ + O-methyl-4-O-[2,4-di-O-methyl-alpha-L-fucopyranosyl-(1->3)-alpha-L-rhamnopyranosyl-(1->3)-2-O-methyl-alpha-L-rhamnopyranosyl]-hydroxybenzoate
  unnamed reaction, rxn48450; MetaCyc RXN-17284
Acceptor + Alkyl-Sulfenates <=> Donor-H2 + Sulfines
  unnamed reaction, rxn48451; MetaCyc RXN-16177; not balanced as written (CPDFORMERROR)
H2O + 2'-deoxyuridine 3'-monophosphate => Phosphate + Deoxyuridine
  unnamed reaction, rxn48452; dG'0 -5.2 +/- 0.4 kcal/mol (eQuilibrator); MetaCyc RXN-14523
alpha-Amino acid + 4-(4-hydroxyphenyl)-2-oxobutanoate <=> 2-Oxo acid + L-Homotyrosine
  unnamed reaction, rxn48453; MetaCyc RXN-16496